ARRB2-SMO complex
Homo sapiens, CORUM

G protein-coupled receptor kinase 2 (GRK2) leads to phosphorylation of Smo, and beta-arrestin 2 fused to green fluorescent protein interacts with Smo. These two processes promote endocytosis of Smo in clathrin-coated pits. Ptc inhibits association of beta-arrestin 2 with Smo, and this inhibition is relieved in cells treated with Shh. A Smo agonist stimulated and a Smo antagonist (cyclopamine) inhibited both phosphorylation of Smo by GRK2 and interaction of beta-arrestin 2 with Smo (PMID: 15618519).

Functions: G protein-coupled receptor internalization; G protein-coupled receptor signaling pathway; smoothened signaling pathway; regulation of signal transduction by receptor internalization
Cell line: HEK293 cells
Purification: coimmunoprecipitation
Reference: PMID 15618519

Subunits (2):
- SMO (smoothened, frizzled class receptor): Protein smoothened
- ARRB2 (arrestin beta 2): Beta-arrestin-2
